MNXR154284: Acyl-CoA: diacylglycerol acyltransferase (16:1(9Z)/14:0/16:1(9Z))

Reaction: 1,2-Diacyl-sn-glycerol(16:1(9Z)/14:0) + (9Z)-hexadecenoyl-CoA = Triacylglycerol (16:1(9Z)/14:0/16:1(9Z)) + CoA
Not balanced or not checked.
Compounds:
- 1,2-Diacyl-sn-glycerol(16:1(9Z)/14:0) (MNXM1091519; biggM:12dgr1619Z140)
- (9Z)-hexadecenoyl-CoA (MNXM1364251; chebi:61540), C37H60N7O17P3S, charge -4, SMILES CCCCCC/C=C\CCCCCCCC(=O)SCCNC(=O)CCNC(=O)[C@H](O)C(C)(C)COP(=O)([O-])OP(=O)([O-])OC[C@H]1O[C@@H](N2C=NC3=C2N=CN=C3N)[C@H](O)[C@@H]1OP(=O)([O-])[O-]
- Triacylglycerol (16:1(9Z)/14:0/16:1(9Z)) (MNXM1094187; biggM:tag1619Z1401619Z)
- CoA (MNXM727276; chebi:57287), C21H32N7O16P3S, charge -4, SMILES CC(C)(COP(=O)([O-])OP(=O)([O-])OC[C@H]1O[C@@H](N2C=NC3=C2N=CN=C3N)[C@H](O)[C@@H]1OP(=O)([O-])[O-])[C@@H](O)C(=O)NCCC(=O)NCCS

The same reaction in each source database:
- BiGG ACOADAGAT_HDE_MYRS_HDE_c (Acyl-CoA: diacylglycerol acyltransferase (16:1(9Z)/14:0/16:1(9Z))): Coenzyme A + Triacylglycerol (16:1(9Z)/14:0/16:1(9Z)) = Hexadecenoyl-CoA (n-C16:1CoA) + 1,2-Diacyl-sn-glycerol(16:1(9Z)/14:0)
